Pathway figure: An emerging model for progesterone action in the human breast shares common features with a proposed paracrine mechanism of action model for progesterone in the rodent mammary gland (,,)
Paper: Finally! A Model for Progesterone Receptor Action in Normal Human Breast. John P. Lydon, et al. Endocrinology. 2009 Jul;150(7):2988-2990. PMC2703515, F1
Candidate Homo sapiens genes, from OCR of the figure and alias matching: KIF22, NOTCH3, MAD2L1, NOTCH4, CENPE, BUB1B, SUGT1, CENPF, SUMO3, NOTCH1, NOTCH2, BUB1, PAFAH1B1, PSEN1, CENPH, DCTN2, BUB3, ZW10, CENPC, SMC1A, PSEN2

Caption: An emerging model for progesterone action in the human breast shares common features with a proposed paracrine mechanism of action model for progesterone in the rodent mammary gland (,,). Based on findings of Graham et al., (), the schematic outlines a hypothetical model to explain the role of progesterone (P4) signaling in the expansion and morphogenesis of the epithelial compartment in the human breast. A subset of mammary epithelial cells (red), which are PR positive, receive, transduce, and subsequently relay, in a paracrine fashion, the proliferative signal imparted by P4 hormone to a juxtacrine cell subgroup (green) that is PR negative. Gene profiling studies implicate the notch pathway as possibly one of a number of paracrine signals that project the proliferative effects of progesterone from PR-positive cells to a subset of PR-negative cells (green) that exhibit bipotent progenitor properties. Upon receiving paracrine signal inputs, the progenitor cell subtype reprograms and proliferates to generate both luminal and myoepithelial cell lineages. Luminal epithelial descendants can be positive or negative for PR expression, whereas myoepithelial cell are PR negative. Together, the expansion and differentiation of these cell lineages contribute to increased lobuloalveologenesis. Induction of DNA replication licensing factors, minichromosome maintenance proteins, and kinetochore formation proteins are possible early molecular changes that precede progesterone-induced progenitor cell reprogramming and subsequent proliferation.
